# Caracurine V
KEGG compound C09100

Properties:
- Formula: C38H40N4O2
- Exact mass: 584.3151
- Mol weight: 584.75

Cross-references:
- CAS: 630-87-5
- PubChem: 11292
- ChEBI: 3382
- KNApSAcK: C00001702
- NIKKAJI: J1.344.462E
